MNXR179398: RXN-1061

Reaction: hexadecanoate + O2 + NADPH = 16-hydroxyhexadecanoate + NADP(+)
Not balanced or not checked.
Compounds:
- hexadecanoate (MNXM108; chebi:7896), C16H31O2, charge -1, SMILES CCCCCCCCCCCCCCCC(=O)[O-]
- O2 (MNXM735438; chebi:15379), O2, charge 0, SMILES O=O
- NADPH (MNXM738702; chebi:57783), C21H26N7O17P3, charge -4, SMILES NC(=O)C1=CN([C@@H]2O[C@H](COP(=O)([O-])OP(=O)([O-])OC[C@H]3O[C@@H](N4C=NC5=C4N=CN=C5N)[C@H](OP(=O)([O-])[O-])[C@@H]3O)[C@@H](O)[C@H]2O)C=CC1
- 16-hydroxyhexadecanoate (MNXM2459; chebi:55329), C16H31O3, charge -1, SMILES O=C([O-])CCCCCCCCCCCCCCCO
- NADP(+) (MNXM5; chebi:58349), C21H25N7O17P3, charge -3, SMILES NC(=O)C1=CC=C[N+]([C@@H]2O[C@H](COP(=O)([O-])OP(=O)([O-])OC[C@H]3O[C@@H](N4C=NC5=C4N=CN=C5N)[C@H](OP(=O)([O-])[O-])[C@@H]3O)[C@@H](O)[C@H]2O)=C1

The same reaction in each source database:
- ModelSEED rxn30769 (RXN-1061; reac_624): NADPH + O2 + Palmitate = NADP + 16-Hydroxypalmitate
